# cocaine- and amphetamine-regulated transcript protein
KEGG ortholog K25453
Symbol: CARTPT

[Diseases]
  Genetic obesity (H02106)

[Functional classification]
  KEGG Orthology (KO) > Brite Hierarchies > Protein families: signaling and cellular processes > Cytokines and neuropeptides
  Cytokines and neuropeptides > Neuropeptides > Unclassified

[Genes in model organisms]
  Homo sapiens (human): CARTPT
  Mus musculus (house mouse): Cartpt
  Rattus norvegicus (rat): Cartpt
  Danio rerio (zebrafish): cartl, cart2, cart3, cart4

[Cross-references]
  GO: 0005184

[References]
  Kristensen P et al. Hypothalamic CART is a new anorectic peptide regulated by leptin. Nature 393:72-6 (1998) PMID:9590691
